Candidate Homo sapiens genes, from OCR of the figure and alias matching: BCR, LYN, SYK, CD19, PDK1, BTK, BLNK, PLCG2

Caption: Molecular dissection of the signaling cascade underlying BCR-controlled integrin α4β1-mediated adhesion. A schematic representation of the signaling pathway underlying the inside-out activation mechanism of integrin α4β1 upon stimulation of the BCR is shown. The proteins encoded for by the inactivated genes in the DT40 cells and the pharmacological inhibitors used in this study are boxed and italicized, respectively. For sake of clarity, the role of actin cytoskeleton (re)organization is not included. See the Discussion section for further detail.
Paper: The B Cell Antigen Receptor Controls Integrin Activity through Btk and PLCγ2. Marcel Spaargaren, et al. J Exp Med. 2003 Nov 17;198(10):1539-1550. PMC2194118, F6
Pathway figure: Molecular dissection of the signaling cascade underlying BCR-controlled integrin A4B1-mediated adhesion
